# H16_B1411 regulon

Organism: Ralstonia eutropha JMP134
Source: RegPrecise 3
Regulator type: Transcription factor
Size: 2 genes in 1 operons
Method: comparative genomics reconstruction; positions are relative to the first gene's start codon

Regulated operons:
- PF05368-PF07883. Site: ACTTGGCCTAGT-(12)-TCTTGGCCCTTA-(2)-CATAGGGCATGA at -157 (score 11.1). Genes: PF05368 (Reut_A1579): NmrA-like domain; PF07883 (Reut_A1578): Cupin 2, conserved barrel.

Regulator family: GntR/MocR
Regulator locus tag: Reut_A1580
Regulog: H16_B1411 - Ralstonia
